Ortholog: P2X purinoceptor 7
KEGG ortholog K05220
Symbol: P2RX7

Pathways
  Calcium signaling pathway (map04020)
  Neuroactive ligand-receptor interaction (map04080)
  NOD-like receptor signaling pathway (map04621)

Functional classification
  KEGG Orthology (KO) > Brite Hierarchies > Protein families: signaling and cellular processes > Ion channels
  Ion channels > Ligand-gated channels > ATP-gated cation channel (P2X)

Genes in model organisms
  Homo sapiens (human): P2RX7
  Mus musculus (house mouse): P2rx7
  Rattus norvegicus (rat): P2rx7
  Danio rerio (zebrafish): p2rx7

Cross-references
  GO: 0001614 0004931
  TC: 1.A.7.1.3

References
  Cheewatrakoolpong B et al. Identification and characterization of splice variants of the human P2X7 ATP channel. Biochem Biophys Res Commun 332:17-27 (2005) doi:10.1016/j.bbrc.2005.04.087
